Core Binding Factor complex
Type: complex
Organism: Homo sapiens
Identifier: SIGNOR-C214
Members: RUNX1, CBFB

Targets:
Core Binding Factor complex (complex) up-regulates Differentiation (phenotype) (indirect). PMID 19813271
Core Binding Factor complex (complex) increases the expression of SPI1 by methylation. PMID 22012064